Perception of itch via MRGPRX1-mediated signaling via G-alpha-i (inhibitory) inhibiting adenylate cyclase) following activation by BAM8-22 peptide from PENK (Human).
Organism: Homo sapiens
Type: Gene Ontology causal activity model
Gene products: ADCY6, GNAI1, MRGPRX1, PENK

Activities in causal order:
1. receptor ligand activity, enabled by PENK [PMID 37591889]
   occurs in: extracellular region [PMID 36302898]
   part of: sensory perception of itch [PMID 37591889]
   directly positively regulates (+) step 2 (MRGPRX1 G protein-coupled receptor activity) [PMID 37591889]
2. G protein-coupled receptor activity, enabled by MRGPRX1 [PMID 37591889]
   input: GNAI1 [PMID 37591889]
   occurs in: plasma membrane (part of sensory neuron of dorsal root ganglion) [PMID 36302898]
   part of: adenylate cyclase-inhibiting G protein-coupled receptor signaling pathway (part of sensory perception of itch) [PMID 37591889]
   directly positively regulates (+) step 3 (GNAI1 G protein activity) [PMID 37963465]
3. G protein activity, enabled by GNAI1 [PMID 33762731]
   occurs in: cytoplasmic side of plasma membrane [PMID 17635935]
   part of: adenylate cyclase-inhibiting G protein-coupled receptor signaling pathway [PMID 34239069]
   directly negatively regulates (-) step 4 (ADCY6 adenylate cyclase activity) [GO_REF:0000024]
4. adenylate cyclase activity, enabled by ADCY6 [PMID 17916776, PMID 23842570]
   output: 3',5'-cyclic AMP [PMID 17916776, PMID 23842570]
   part of: adenylate cyclase-inhibiting G protein-coupled receptor signaling pathway [GO_REF:0000024]